Decreased steroidogenesis, Alterations in the Leydig Cell Cytoskeleton
Key event 649, AOP-Wiki

Level of organisation: Tissue
Organ: testis
Component: process cytoskeleton organization (GO:0007010), object Leydig cell (CL:0000178), action abnormal

Part of:
- Modulation of Adult Leydig Cell Function Subsequent to Proteomic Alterations in the Adult Leydig Cell (AOP 70, as key event)